Text mining of the figure suggests these Homo sapiens genes: HPSE

Caption: Tocochromanol biosynthetic pathway in maize grain. Enzymes in red correspond to genes that are within ±250 kb of the associated SNPs identified in our study. Compound abbreviations: HPA, p-hydroxyphenylpyruvic acid; HGA, homogentistic acid; GGDP, geranylgeranyl diphosphate; Pytyl-P, phytyl monophosphate; Phytyl-DP, phytyl diphosphate; MGGBQ, 2-methyl-6-geranylgeranylbenzoquinol; MPBQ, 2-methyl-6-phytylbenzoquinol; DMGGBQ, 2,3-dimethyl-5-geranylgeranylbenzoquinol; DMPBQ, 2,3-dimethyl-5-geranylgeranylbenzoquinol; SAM, S-adenosylmethionine. Reactions: 1) p-hydroxyphenylpyruvate dioxygenase (HPPD); 2) homogentisate geranylgeranyl transferase (HGGT1); 3) GGDP reductase (GGDR); 4) phytol kinase (VTE5); 5) unspecified kinase; 6) homogentisate phytyl transferase (VTE2); 7) tocopherol cyclase (VTE1); 8) MPBQ/MGGBQ methyl transferase (VTE3); and 9) γ-tocopherol methyl transferase (VTE4).
Paper: Genome-Wide Association Study and Pathway-Level Analysis of Tocochromanol Levels in Maize Grain. Alexander E. Lipka, et al. G3 (Bethesda). 2013 Aug;3(8):1287-1299. PMC3737168, F1
Pathway figure: Tocochromanol biosynthetic pathway in maize grain
